A KEGG ortholog group

[Reactions catalysed]
  UDP-D-glucuronate + G00156 <=> UDP + G00157 (R05928)

[Pathways]
  Glycosaminoglycan biosynthesis - chondroitin sulfate / dermatan sulfate (map00532)
  Glycosaminoglycan biosynthesis - heparan sulfate / heparin (map00534)
  Metabolic pathways (map01100)

[Modules]
  Glycosaminoglycan biosynthesis, linkage tetrasaccharide (M00057)

[Diseases]
  Multiple joint dislocations, short stature, craniofacial dysmorphism, and congenital heart defects (H01498)

[Functional classification]
  KEGG Orthology (KO) > Brite Hierarchies > Protein families: metabolism > Glycosyltransferases
  Enzymes > 2. Transferases > 2.4  Glycosyltransferases > 2.4.1  Hexosyltransferases > 2.4.1.135  galactosylgalactosylxylosylprotein 3-beta-glucuronosyltransferase
  Glycosyltransferases > Glycan extension > O-Glycan
  Glycosyltransferase reactions [br08203.html] > Glucuronyltransferase reactions

Name of this ortholog: galactosylgalactosylxylosylprotein 3-beta-glucuronosyltransferase 3
KEGG ortholog K10158
Symbol: B3GAT3
EC: 2.4.1.135

[Genes in model organisms]
  Homo sapiens (human): B3GAT3
  Mus musculus (house mouse): B3gat3
  Drosophila melanogaster (fruit fly): GlcAT-I
  Caenorhabditis elegans (nematode): sqv-8
  Rattus norvegicus (rat): B3gat3
  Danio rerio (zebrafish): b3gat3

[Cross-references]
  GO: 0015018
  CAZy: GT43

[References]
  Ouzzine M et al. Structure/function of the human Ga1beta1,3-glucuronosyltransferase. Dimerization and functional activity are mediated by two crucial cysteine residues. J Biol Chem 275:28254-60 (2000) doi:10.1074/jbc.M002182200
  Kim BT et al. Identification and characterization of three Drosophila melanogaster glucuronyltransferases responsible for the synthesis of the conserved glycosaminoglycan-protein linkage region of proteoglycans. Two novel homologs exhibit broad specificity toward oligosaccharides from proteoglycans, glycoproteins, and glycosphingolipids. J Biol Chem 278:9116-24 (2003) doi:10.1074/jbc.M209344200
